Pbunavirus FAD-dependent thymidylate synthase
KEGG ortholog K26634
